Caption: Many vegetables including spinach, lettuce and beetroot are extremely rich in inorganic nitrate. Ingested nitrate from dietary sources is rapidly absorbed in the small intestine and in the circulation it mixes with endogenous nitrate from the NO pathway. While much of the circulating nitrate is eventually excreted in urine, up to 25% is actively extracted by the salivary glands and concentrated in saliva. In the mouth commensal anaerobic bacteria effectively reduce nitrate to nitrite by the action of nitrate reductase enzymes. Until recently this entero-salivary circulation of nitrate and bacterial reduction to nitrite has received attention only because of nitrites ability to form potentially carcinogenic nitrosamines. However, the link between dietary nitrate and gastric cancer is still very uncertain despite more than 40 years of active research. More recently it was shown that in the acidic stomach nitrite is spontaneously decomposed to form nitric oxide and other bioactive nitrogen oxides which serve to regulate important physiological functions. Gastric NO helps to kill ingested pathogens and also protects the gastric mucosa against luminal aggressors via stimulation of mucosal blood flow and mucus generation. Moreover, much nitrite is also absorbed intact into the ciculation and can convert back to bioactive NO in blood and tissues. This enterosalivary nitrate circulation and serial reduction to nitrite and NO explains the recently described reduction in blood pressure seen after dietary supplementation with nitrate. It has been suggested () that the well-known cardioprotective effects of a diet rich in vegetables is related to their high nitrate content.
Paper: Nitrite as regulator of hypoxic signaling in mammalian physiology. Ernst E. van Faassen, et al. Med Res Rev. ;29(5):683-741. PMC2725214, F8
Pathway figure: Many vegetables including spinach, lettuce and beetroot are extremely rich in inorganic nitrate
